Regulated entity: KCNE1
Type: protein
Organism: Homo sapiens
Identifier: P15382
Protein name: Potassium voltage-gated channel subfamily E member 1

Curated causal relations that act on it:
1. PRKCA (Protein kinase C alpha type) down-regulates the activity of KCNE1 by phosphorylation at Ser102 (VQARVLEsYRSCYVV).
  Evidence (PMID 1553557; in vitro): Inhibition of the current was not seen in channels in which Ser103 was replaced by Ala, although other properties of the current were unchanged. These results indicate that inhibition of the potassium current results from direct phosphorylation of the channel subunit protein at Ser103.